TSEN15: pathway-derived functional interactions
Reactome functional interaction network. Organism: Homo sapiens.

TSEN15 is functionally linked, without direction, to [same complex] CLP1, CPSF1, CPSF4, CSTF2, TSEN2, TSEN34, TSEN54.